Protein: RIN1 (Ras and Rab interactor 1)
Species: Homo sapiens
Database: PhosphoSitePlus regulatory sites
Protein type: GEF; GEF, Rab
UniProt: Q13671

Modified sites with a known effect (3):
- S291 phosphorylation: CQLLRREsSVGYRVP | function: molecular association, regulation | process: cell motility, inhibited | protein binding: HRas (induced) | PMID 27137893
- S292 phosphorylation: QLLRRESsVGYRVPA | function: molecular association, regulation | process: cell motility, altered; cell motility, inhibited | protein binding: HRas (induced) | PMID 21209314; 27137893
- S351 phosphorylation: RPLLRSMsAAFCSLL | function: molecular association, regulation; intracellular localization | protein binding: 14-3-3 beta (induced) | PMID 11784866
